VPS11 (Homo sapiens): relations recorded in Comparative Toxicogenomics Database
Pathway Commons computed the links between genes from records about chemicals. Many just mean that two genes share a chemical or a treatment in the cited papers.

VPS11 has its state changed by OGA.
VPS11 is affected by 2,2',4,4'-Tetrabromodiphenyl ether [PMID 31675489]; 2,4,6-tribromophenol [PMID 31675489]; 2,4-dibromophenyl 2,4,6-tribromophenyl ether [PMID 31675489]; 3,3',5,5'-tetrabromobisphenol A [PMID 31675489]; Bisphenol B [PMID 34186270]; FR900359 [PMID 37730182]; Resveratrol [PMID 23557933]; aflatoxin B1 [PMID 27153756]; all-trans-retinoic acid [PMID 33167477]; amiodarone [PMID 19774075]; aristolochic acid A [PMID 33212167]; bisphenol F [PMID 34186270]; cadmium atom [PMID 35301059]; cyclosporin A [PMID 20106945]; decabromodiphenyl ether [PMID 31675489]; enzyme inhibitor [PMID 23301498]; formaldehyde [PMID 23649840]; gold molecular entity [PMID 34973136]; ivermectin [PMID 32959892]; lead(0) [PMID 19921347]; methyl methanesulfonate [PMID 23649840]; sodium arsenite [PMID 20816728]; sunitinib [PMID 31533062]; urethane [PMID 28818685].